RSC6 (SGD:S000000648)
Organism: Saccharomyces cerevisiae S288C
Type: Gene Ontology causal activity model

Annotated activities:
- RSC6 acts in nucleosome disassembly [PMID 16492771]
- RSC6 acts in positive regulation of transcription elongation by RNA polymerase II [PMID 17081996]
Other statements:
- RSC6 (part of RSC-type complex) [PMID 10619019]